# Picalm, phosphatidylinositol binding clathrin assembly protein (Rattus norvegicus)

Lipid-related gene in the LIPID MAPS Proteome Database (LMP012833). Gene ID 89816. UniProt O55012.

Synonyms: Calm;
Alternate names: phosphatidylinositol-binding clathrin assembly protein; rCALM; clathrin-assembly lymphoid leukemia protein; clathrin assembly lymphoid myeloid leukemia protein; clathrin-assembly lymphoid myeloid leukemia protein;
Map Location: 1q32
Summary: may mediate the assembly of clathrin in neural and supporting cells of brain; may regulate the clathrin coated-vesicle formation [RGD, Feb 2006]
Function: Assembly protein recruiting clathrin and adapter protein complex 2 (AP2) to cell membranes at sites of coated-pit formation and clathrin-vesicle assembly. May be required to determine the amount of membrane to be recycled, possibly by regulating the size of the clathrin cage. Involved in AP2-dependent clathrin-mediated endocytosis at the neuromuscular junction (By similarity)
Similarity: Belongs to the PICALM/SNAP91 family
Similarity: Contains 1 ENTH (epsin N-terminal homology) domain
Subcellular Location: Membrane, clathrin-coated pit . Golgi apparatus . Cytoplasmic vesicle, clathrin- coated vesicle {ECO:0000250}. Nucleus . Note=Colocalized with clathrin in the Golgi area. Interaction with FAM64A may target PICALM to the nucleus in some cells
Subunit: Binds clathrin and phosphatidylinositol 4,5-bisphosphate. Interacts with FAM64A; this interaction may change the subcellular location into the nucleus (By similarity)
Tissue Specificity: Isoform 2 was found in most tissues examined. Isoform 1 has an overlapping expression pattern but is absent from lung, heart and pancreas. Both isoforms are widely expressed in the brain, higher levels are seen in hippocampus, dentate gyrus, medial habenula nucleus and cerebellar granule cells
GO function: 1-phosphatidylinositol binding (IDA); clathrin adaptor activity (ISS); clathrin binding (IDA); identical protein binding (IPI); SH3 domain binding (IDA)
GO process: axonogenesis (IMP); cargo loading into vesicle (ISS); cell proliferation (ISS); clathrin coat assembly (IDA); clathrin-mediated endocytosis (ISS); dendrite morphogenesis (IMP); iron ion homeostasis (ISS); iron ion import into cell (ISS); negative regulation of gene expression (ISS); negative regulation of metalloendopeptidase activity involved in amyloid precursor protein catabolic process (ISS); positive regulation of aspartic-type endopeptidase activity involved in amyloid precursor protein catabolic process (ISS); positive regulation of beta-amyloid formation (ISS); positive regulation of neuron death (ISS); receptor-mediated endocytosis (ISS); regulation of aspartic-type endopeptidase activity involved in amyloid precursor protein catabolic process (ISS); regulation of endocytosis (IMP); regulation of protein transport (IMP); synaptic vesicle maturation (ISS); vesicle-mediated transport (IMP)
GO component: clathrin coat (IEA); clathrin-coated vesicle (IDA); coated pit (ISS); endosome (IDA); Golgi apparatus (IEA); neurofibrillary tangle (ISS); neuronal cell body (ISS); neuronal postsynaptic density (IDA); nucleus (IEA); plasma membrane (IDA); postsynaptic membrane (IDA); presynaptic membrane (IDA); synapse (IDA); synaptic vesicle (IDA); vesicle (ISS)
Domains: AP180 N-terminal homology (ANTH) domain; ENTH_VHS; Epsin-like_N; Phosphoinositide-binding clathrin adaptor, domain 2